15 reactions in ModelSEED biochemistry, ordered through shared intermediates.

1. Pyridoxine:oxygen oxidoreductase (deaminating) (rxn01252): O2 + Pyridoxol => H2O2 + Pyridoxal. EC 1.1.3.12, 1.4.3.5
2. Pyridoxal:NAD+ 4-oxidoreductase (rxn01248): NAD + Pyridoxal <=> NADH + H+ + 4-Pyridoxolactone. EC 1.1.1.107
3. 4-Pyridoxolactone lactonohydrolase (rxn02145): H2O + 4-Pyridoxolactone => H+ + 4-Pyridoxate. EC 3.1.1.27
4. RXN-8757.c (rxn25130): 4-Pyridoxate => 2 H+ + 5-formyl-3-hydroxy-2-methylpyidine-4-carboxylate. dG'0 -6.6 +/- 0.5 kcal/mol (eQuilibrator)
5. RXN-8756.c (rxn25129): H2O + 5-formyl-3-hydroxy-2-methylpyidine-4-carboxylate => 3 H+ + 3-Hydroxy-2-methylpyridine-4,5-dicarboxylate. dG'0 -22.4 +/- 0.6 kcal/mol (eQuilibrator)
6. 3-Hydroxy-2-methylpyridine-4,5-dicarboxylate 4-carboxy-lyase (rxn02477): H+ + 3-Hydroxy-2-methylpyridine-4,5-dicarboxylate => CO2 + 3-Hydroxy-2-methylpyridine-5-carboxylate. EC 4.1.1.51
7. 3-hydroxy-2-methylpyridine-5-carboxylate,NADH:oxygen oxidoreductase (decyclizing) (rxn02427): NADH + O2 + 3-Hydroxy-2-methylpyridine-5-carboxylate => NAD + 2-(Acetamidomethylene)succinate. EC 1.14.12.4
8. 2-(Acetamidomethylene)succinate amidohydrolase (deaminating, decarboxylating) (rxn01205): 2 H2O + H+ + 2-(Acetamidomethylene)succinate => CO2 + NH3 + Acetate + 4-Oxobutanoate. EC 3.5.1.29
9. Pyridoxamine:pyruvate aminotransferase (rxn01253): Pyruvate + PM <=> L-Alanine + Pyridoxal. EC 2.6.1.30; dG'0 -0.1 +/- 0.0 kcal/mol (openTECR)
10. 3-hydroxy-2-methylpyridine-5-carboxylate,NADPH:oxygen oxidoreductase (decyclizing) (rxn02428): NADPH + O2 + 3-Hydroxy-2-methylpyridine-5-carboxylate => NADP + 2-(Acetamidomethylene)succinate. EC 1.14.12.4
11. 3-hydroxy-2-methylpyridine-5-carboxylate,NAD(P)H:oxygen oxidoreductase (decyclizing) (rxn17067): O2 + 3-Hydroxy-2-methylpyridine-5-carboxylate + NADH-P-OR-NOP <=> 2-(Acetamidomethylene)succinate + NAD-P-OR-NOP. EC 1.14.12.4
12. unnamed reaction (rxn45069): H2O + NAD + 5-formyl-3-hydroxy-2-methylpyidine-4-carboxylate => NADH + 2 H+ + 3-Hydroxy-2-methylpyridine-4,5-dicarboxylate. EC 1.2.1.100; dG'0 -8.9 +/- 0.4 kcal/mol (eQuilibrator)
13. unnamed reaction (rxn45636): O2 + 3-Hydroxy-2-methylpyridine-5-carboxylate + NADH-P-OR-NOP <=> NAD-P-OR-NOP + (2E)-2-(acetamidomethylene)succinate. EC 1.14.13.242
14. unnamed reaction (rxn47852): 2 H2O + H+ + (2E)-2-(acetamidomethylene)succinate => CO2 + NH3 + Acetate + 4-Oxobutanoate. EC 3.5.1.29
15. unnamed reaction (rxn46994): 4-Pyridoxate + Acceptor <=> 5-formyl-3-hydroxy-2-methylpyidine-4-carboxylate + Donor-H2. EC 1.1.99.42

These steps belong to the MetaCyc pathway vitamin B6 degradation.
Classes: Cofactor, Prosthetic Group, Electron Carrier Degradation; Degradation/Utilization/Assimilation